N-(4-(3-chloro-4-fluorophenylamino)quinazolin-6-yl)acrylamide
Mus musculus, Comparative Toxicogenomics Database, MeSH C415243

N-(4-(3-chloro-4-fluorophenylamino)quinazolin-6-yl)acrylamide results in decreased phosphorylation of protein:
- Egfr (PMID 10987266)
